Organism: Staphylococcus aureus (strain N315)

Sub-pathway: L-tryptophan from chorismate
Step 2 of 5: Anthranilate phosphoribosyltransferase, gene trpD (SA1201), UniProt P66997, EC 2.4.2.18
  N-(5-phospho-beta-D-ribosyl)anthranilate + diphosphate = 5-phospho-alpha-D-ribose 1-diphosphate + anthranilate [RHEA:11768]
  Cofactors: Mg(2+)
  Evidence for the pathway: by sequence model
Step 3 of 5: N-(5'-phosphoribosyl)anthranilate isomerase, gene trpF (SA1203), UniProt P67006, EC 5.3.1.24
  N-(5-phospho-beta-D-ribosyl)anthranilate = 1-(2-carboxyphenylamino)-1-deoxy-D-ribulose 5-phosphate [RHEA:21540]
  Evidence for the pathway: by sequence model
Step 4 of 5: Indole-3-glycerol phosphate synthase, gene trpC (SA1202), UniProt P66991, EC 4.1.1.48
  1-(2-carboxyphenylamino)-1-deoxy-D-ribulose 5-phosphate + H(+) = (1S,2R)-1-C-(indol-3-yl)glycerol 3-phosphate + CO2 + H2O [RHEA:23476]
  Evidence for the pathway: by sequence model
Step 5 of 5: Tryptophan synthase alpha chain, gene trpA (SA1205), UniProt P66983, EC 4.2.1.20
  (1S,2R)-1-C-(indol-3-yl)glycerol 3-phosphate + L-serine = D-glyceraldehyde 3-phosphate + L-tryptophan + H2O [RHEA:10532]
  Function: The alpha subunit is responsible for the aldol cleavage of indoleglycerol phosphate to indole and glyceraldehyde 3-phosphate.
  Evidence for the pathway: by sequence model
Step 5 of 5: Tryptophan synthase beta chain, gene trpB (SA1204), UniProt P66987, EC 4.2.1.20
  (1S,2R)-1-C-(indol-3-yl)glycerol 3-phosphate + L-serine = D-glyceraldehyde 3-phosphate + L-tryptophan + H2O [RHEA:10532]
  Cofactors: pyridoxal 5'-phosphate
  Evidence for the pathway: by sequence model

Pathway: L-tryptophan biosynthesis (amino-acid biosynthesis) in Staphylococcus aureus (strain N315).
